MIR1208 (Homo sapiens): relations recorded in Comparative Toxicogenomics Database

MIR1208 is affected by benzo[a]pyrene [PMID 27901495]; valproic acid [PMID 29154799].